steroid C-25 hydroxylase
Rhea reaction RHEA:66584

Enzyme classification: EC 1.17.99.10, steroid C-25 hydroxylase
Equation: 3-oxocholestane + A + H2O = 25-hydroxy 3-oxocholestane + AH2
Left side:
- 3-oxocholestane: CHEBI:167166; formula C27H46O, charge 0; SMILES CC(C)CCC[C@@H](C)[C@H]1CC[C@H]2[C@@H]3CCC4CC(=O)CC[C@]4(C)[C@H]3CC[C@]12C
- A [hydrogen acceptor]: CHEBI:13193; formula R, charge 0; SMILES *
- H2O [water]: CHEBI:15377; formula H2O, charge 0; SMILES O
Right side:
- 25-hydroxy 3-oxocholestane: CHEBI:167167; formula C27H46O2, charge 0; SMILES C[C@H](CCCC(C)(C)O)[C@H]1CC[C@H]2[C@@H]3CCC4CC(=O)CC[C@]4(C)[C@H]3CC[C@]12C
- AH2 [hydrogen donor]: CHEBI:17499; formula H2R, charge 0; SMILES [H]*[H]
Reaction SMILES (left to right): [H][C@@]12CCC3CC(=O)CC[C@]3(C)[C@@]1([H])CC[C@@]1(C)[C@@]2([H])CC[C@]1([H])[C@H](C)CCCC(C)C.*.[H]O[H]>>[H][C@@]12CCC3CC(=O)CC[C@]3(C)[C@@]1([H])CC[C@@]1(C)[C@@]2([H])CC[C@]1([H])[C@H](C)CCCC(C)(C)O.[H]*[H]
Status: approved, chemically balanced.

Literature: PMID:28482186
